superpathway of avenacin A biosynthesis (part 1 of 2)

Organisms with evidence: Avena strigosa
Source: PlantCyc 17.0

Reaction steps (part 1 of 2):
[N-methylanthraniloyl-β-D-glucopyranose biosynthesis]
1. S-adenosyl-L-methionine + anthranilate => H+ + S-adenosyl-L-homocysteine + N-methylanthranilate (EC 2.1.1.111; ANTHRANILATE-N-METHYLTRANSFERASE-RXN)
   enzyme: anthranilate N-methyltransferase [Ruta graveolens], encoded by ANMT; evidence: PMID 17988223. Note: A cDNA clone was isolated from Ruta cells and expressed in E.coli. The recombinant protein was shown to encode a SAM dependent anthranilate N-methyltransferase. It has narrow specificity for anthranilate and does not methylate catechol, salicilate and other substrates. The enzyme was expressed in all organs of the plant, mainly associated with the vascular tissues.
   enzyme: anthranilate N-methyltransferase [Avena strigosa], encoded by SAD9; located in cytosol; evidence: PMID 23532069. Note: The gene encoding an anthranilate N-methyltransferase MT1 (SAD9) catalyzing the formation of N-methylanthranilate from anthranilate and being involved in the formation of avenacin A-1 was identified in mutants of Avena strigosa. The sad9 mutant produced a weak purple fluorescence consistent with the fluorescence of anthranilate indicating that the methylation step was missing. The confirmation of the molecular function as anthranilate N-methyltransferase was demonstrated with the recombinant MT1 protein expressed in E. coli. MT1 showed high affinity towards anthranilate and did not accept other anthranilate derivatives. Furthermore, the co-expression of MT1 and the N-methylanthranilate glucosyltransferase (UGT74H5) in Nicotiana benthamiana resulted in the formation of N-methylanthraniloyl-β-D-glucopyranose, a compound not found in this plant. The subcellular location was determined using antisera raised against MT1 and revealed a presence in the cytosol.
2. N-methylanthranilate + UDP-α-D-glucose => N-methylanthraniloyl-β-D-glucopyranose + UDP (EC 2.4.1; RXN-15371)
   enzyme: UDP-glucose: N-methylanthranilate glucosyltransferase [Avena strigosa], encoded by SAD10; evidence: PMID 23258535. Note: The cDNA encoding a UDP-glucose: N-methylanthranilate glucosyltransferase (UGT74H5) was identified utilizing the EST collection established from roots of Avena strigosa. The gene was recombinant expressed in E. coli, purified to homogeneity and its catalytic properties determined. It was demonstrated that UGT74H5 catalyzed the glucosylation of N-methylanthranilate forming N-methylanthraniloyl-β-D-glucopyranose utilizing the glucose donor UDP-α-D-glucose in the process. The biochemical and genetic data indicate the involvement of UGT74H6 in the avenacin biosynthetic pathway(s) with focus on the avenacins acylated with N-methylanthranilate generating avenacin A-1 and avenacin B-1. As a less effective side-reaction UGT74H6 also glucosylated anthranilate to form the corresponding glucoside, i.e. anthraniloyl-O-glucopyranose. The involvement of UGT74H5 in avenacin biosynthesis was indicated by its co-expression with other avenacin biosynthetic genes and its location within the avenacin gene cluster, especially its closeness to the SCPL-acyltransferase (SAD7) which utilizes N-methylanthraniloyl-β-D-glucopyranose in the avenacin biosynthesis. UGT74H5 was strongly expressed in root tips of Avena, which is also the confirmed location for avenacin biosynthesis.
   enzyme: UDP-glucose: N-methylanthranilate glucosyltransferase [Avena strigosa], encoded by UGT74H6; evidence: PMID 23258535. Note: The cDNA encoding a UDP-glucose: benzoate glucosyltransferase (UGT74H6) was identified utilizing the EST collection established from roots of Avena strigosa. The gene was recombinant expressed in E. coli, purified to homogeneity and its catalytic properties determined. It was demonstrated that UGT74H6 catalyzed the glucosylation of benzoate forming benzoyl-β-D-glucopyranose and utilizing the glucose donor UDP-α-D-glucose in the process. The enzyme was also able to convert N-methylanthranilate to N-methylanthraniloyl-β-D-glucopyranose using UDP-α-D-glucose as glucose donor. The biochemical and genetic data indicate the involvement of UGT74H6 in the avenacin biosynthetic pathway(s) with focus on the avenacins acylated with benzoate, i.e. avenacin A-2 and avenacin B-2. Since UGT74H6 also glucosylated N-methylanthranilate to yield N-methylanthraniloyl-β-D-glucopyranose it may also be involved and functionally redundant to the major N-methylanthranilate glucosyltransferase (UGT74H5) generating the N-methylanthranilate acylated avenacins.
[des-methyl avenacin A-1 biosynthesis]
3. anthranilate + UDP-α-D-glucose => anthraniloyl-O-glucopyranose + UDP (EC 2.4.1; RXN-11853)
   enzyme: anthranilate glucosyltransferase [Arabidopsis thaliana], encoded by UGT74F1 (AT2G43840); evidence: PMID 12475971, 15352060, 18385129, 18248508. Note: UGT74F1 is a glucosyltransferase that acts on benzoate and salicylate [PMID 17085977, 11641410]. It also appears to act on anthranilate, quercetin, and 4-aminobenzoate. A closely related enzyme in Arabidopsis, UGT74F2 seems to possess many over-lapping activities, but, it appears to be expressed at a higher level, and does have some biochemical differences. For instance, while UGT74F2 can catalyze the formation of SGE and SAG in vitro, UGT74F1 only appears to promote the formation of SAG. There is in vivo evidence for its participation in salicylic acid modification based on the reduction of SAG observed in a ugt74f1 mutant. To date, the subcellular localization and precise biological function of UGT74F1 remain unknown, but, given its ability to act upon several different substrates, it may be involved in multiple biochemical pathways in planta.
   enzyme: Glyma.08G125600 [Glycine max], encoded by Glyma.08G125600
   enzyme: anthranilate glucosyltransferase [Arabidopsis thaliana], encoded by UGT74F2 (AT2G43820); evidence: PMID 12475971, 18385129, 18248508. Note: UGT74F2 is a glucosyltransferase that acts on benzoate and salicylate [PMID 17085977, 11641410]. It also appears to act on anthranilate and 4-aminobenzoate. A closely related enzyme in Arabidopsis, UGT74F1 seems to possess many over-lapping activities, but, it appears to be expressed at a lower level, and does have some biochemical differences. For instance, while UGT74F2 can catalyze the formation of SGE and SAG in vitro, UGT74F1 only appears to promote the formation of SAG. Transcript levels for UGT74F2 are increased in seedlings exposed to salicylate and abscisic acid, but decreased in responde to gibberellic acid. To date, the subcellular localization and precise biological function of UGT74F2 remain unknown, but, given its ability to act upon several different substrates, it may be involved in multiple biochemical pathways in planta. There is in vivo evidence for its participation in salicylic acid modification based on the reduction of SGE and SAG observed in a ugt74f2 mutant.
   enzyme: UDP-glucose: anthranilate glucosyltransferase [Avena strigosa], encoded by SAD10; evidence: PMID 23258535. Note: The cDNA encoding a UDP-glucose: N-methylanthranilate glucosyltransferase (UGT74H5) was identified utilizing the EST collection established from roots of Avena strigosa. The gene was recombinant expressed in E. coli, purified to homogeneity and its catalytic properties determined. It was demonstrated that UGT74H5 catalyzed the glucosylation of N-methylanthranilate forming N-methylanthraniloyl-β-D-glucopyranose utilizing the glucose donor UDP-α-D-glucose in the process. The biochemical and genetic data indicate the involvement of UGT74H6 in the avenacin biosynthetic pathway(s) with focus on the avenacins acylated with N-methylanthranilate generating avenacin A-1 and avenacin B-1. As a less effective side-reaction UGT74H6 also glucosylated anthranilate to form the corresponding glucoside, i.e. anthraniloyl-O-glucopyranose. The involvement of UGT74H5 in avenacin biosynthesis was indicated by its co-expression with other avenacin biosynthetic genes and its location within the avenacin gene cluster, especially its closeness to the SCPL-acyltransferase (SAD7) which utilizes N-methylanthraniloyl-β-D-glucopyranose in the avenacin biosynthesis. UGT74H5 was strongly expressed in root tips of Avena, which is also the confirmed location for avenacin biosynthesis.
   enzyme: UDP-glucose: anthranilate glucosyltransferase [Avena strigosa], encoded by UGT74H6; evidence: PMID 23258535. Note: The cDNA encoding a UDP-glucose: benzoate glucosyltransferase (UGT74H6) was identified utilizing the EST collection established from roots of Avena strigosa. The gene was recombinant expressed in E. coli, purified to homogeneity and its catalytic properties determined. It was demonstrated that UGT74H6 catalyzed the glucosylation of benzoate forming benzoyl-β-D-glucopyranose and utilizing the glucose donor UDP-α-D-glucose in the process. The enzyme was also able to convert N-methylanthranilate to N-methylanthraniloyl-β-D-glucopyranose using UDP-α-D-glucose as glucose donor. The biochemical and genetic data indicate the involvement of UGT74H6 in the avenacin biosynthetic pathway(s) with focus on the avenacins acylated with benzoate, i.e. avenacin A-2 and avenacin B-2. Since UGT74H6 also glucosylated N-methylanthranilate to yield N-methylanthraniloyl-β-D-glucopyranose it may also be involved and functionally redundant to the major N-methylanthranilate glucosyltransferase (UGT74H5) generating the N-methylanthranilate acylated avenacins.
   enzyme: enzyme [Lotus japonicus], encoded by Lj4g0022296
4. des-acyl avenacin A + anthraniloyl-O-glucopyranose => des-methyl avenacin A-1 + D-glucopyranose (EC 2.3.1; RXN-15390)
   enzyme: SCPL anthraniloyl-O-glucose desacyl-avenacin A acyltransferase [Avena strigosa], encoded by G-18047; located in vacuole; evidence: PMID 19684243. Note: The gene (SAD7) encoding for a SCPL desacyl avenacin acyltransferase (SCPL1) has been identified through screening of fluorescence mutants of Avena strigosa. The sad7 mutants accumulate des-acyl avenacin A and N-methylanthraniloyl-β-D-glucopyranose indicating the blockage of the acylation reaction. SAD7 is part of the avenacin biosynthetic gene cluster, is a serine carboxypeptidase like (SCPL) protein and uses O-glucose ester as acyl donors. The heterodimeric protein is posttranslational processed and has been shown through mRNA in situ hybridization to be localized within the epidermal cells of the root tip, more specifically in the vacuole of those cells which is indicated by the corresponding signal peptide of the protein and antisera raised against SCPL1 [PMID 23532069, 19684243]. The molecular function as SCPL desacyl-avenacin A acyltransferase has been demonstrated by transient expression of the gene in leaves of Nicotiana benthamiana showing that SCPL1 accepted N-methylanthraniloyl-β-D-glucopyranose, benzoyl-β-D-glucopyranose and anthraniloyl-O-glucopyranose as acyl-donors catalyzing the acylation of des-acyl avenacin A and yielding avenacin A-1, avenacin A-2 and des-methyl avenacin A-1, respectively. SAD7 is also the acyltransferase which catalyzes the formation of avenacin B-1 and avenacin B-2.
[avenacin A-2 biosynthesis]
5. des-acyl avenacin A + benzoyl-β-D-glucopyranose => avenacin A-2 + D-glucopyranose (EC 2.3.1; RXN-15389)
   enzyme: SCPL benzoyl-β-D-glucose desacyl avenacin A acyltransferase [Avena strigosa], encoded by G-18047; located in vacuole; evidence: PMID 19684243. Note: The gene (SAD7) encoding for a SCPL desacyl avenacin acyltransferase (SCPL1) has been identified through screening of fluorescence mutants of Avena strigosa. The sad7 mutants accumulate des-acyl avenacin A and N-methylanthraniloyl-β-D-glucopyranose indicating the blockage of the acylation reaction. SAD7 is part of the avenacin biosynthetic gene cluster, is a serine carboxypeptidase like (SCPL) protein and uses O-glucose ester as acyl donors. The heterodimeric protein is posttranslational processed and has been shown through mRNA in situ hybridization to be localized within the epidermal cells of the root tip, more specifically in the vacuole of those cells which is indicated by the corresponding signal peptide of the protein and antisera raised against SCPL1 [PMID 23532069, 19684243]. The molecular function as SCPL desacyl-avenacin A acyltransferase has been demonstrated by transient expression of the gene in leaves of Nicotiana benthamiana showing that SCPL1 accepted N-methylanthraniloyl-β-D-glucopyranose, benzoyl-β-D-glucopyranose and anthraniloyl-O-glucopyranose as acyl-donors catalyzing the acylation of des-acyl avenacin A and yielding avenacin A-1, avenacin A-2 and des-methyl avenacin A-1, respectively. SAD7 is also the acyltransferase which catalyzes the formation of avenacin B-1 and avenacin B-2.
[avenacin A-1 biosynthesis]
6. (3S)-2,3-epoxy-2,3-dihydrosqualene => β-amyrin (EC 5.4.99.39; RXN-7570)
   enzyme: beta-amyrin synthase [Arabidopsis thaliana], encoded by AT1G78950, AT1G78955
   enzyme: β-amyrin synthase [Kalanchoe daigremontiana], encoded by TAS; evidence: PMID 20610397. Note: TAS (taraxerol synthase) is a member of a multigene family of oxidosqualene cyclases in Kalanchoe daigremontiana. When expressed in yeast, its primary product is taraxerol (60%), but it also produces significant levels of β-amyrin (40%), and. This enzyme is likely to be active in producing the triterpenes found in the waxy cuticle of Kalanchoe daigremontiana leaves. Notably TAS transcripts are expressed at high levels in the abaxial and adaxial epidermal cells of the leaves, but are undetectable in the inner tissue of the leaves.
   enzyme: β-amyrin synthase [Gentiana straminea], encoded by AS1; evidence: PMID 19420748. Note: A full length β-amyrin synthase cDNA was isolated from Gentiana straminea, heterologously expressed in E. coli and yeast and shown to catalyze the cyclization of 2,3-oxidosqualene and forming β-amyrin. The expression pattern of β-amyrin synthase (GsAS1) was tissue-specific and showed a high expression in the leaves, exceeding the expression in roots about 4.5 and in the stem about 3 times. The close relationship of GsAS1 with the oleanolate (oleanolic acid) biosynthesis was demonstrated through direct correlation with the increased accumulation of oleanolate when GsAS1 was up-regulated after induction with methyljasmonate.
   enzyme: triterpene synthase [Kandelia candel], encoded by KcMS; evidence: PMID 17078982. Note: A cDNA clone was isolated from the roots of K. candel. The cDNA was expressed in a lanosterol synthase deficient yeast. The deduced amino acid sequence showed 79% homology to a lupeol synthase from Ricinus communis suggesting it to be a lupeol synthase of K. candel. GC-MS analysis showed that the transformant accumulated a mixture of lupeol, β-amyrin and α-amyrin in a 2:1:1 ratio, indicating that KcMS encodes a multifunctional tripterpene synthase
   enzyme: β-amyrin synthase [Kalanchoe daigremontiana], encoded by FRS; evidence: PMID 20610397. Note: FRS (friedelin synthase) is a member of a multigene family of oxidosqualene cyclases in Kalanchoe daigremontiana. When expressed in yeast, its primary product is friedelin (72%), but it also produces appreciable levels of β-amyrin (18%), and taraxerol (10%). The friedelin synthase activity of this enzyme is of interest in part because friedelin is the pentacyclic triterpenoid whose formation involves the maximum possible number of rearrangement steps (up to ten). This enzyme is likely to be active in producing the triterpenes found in the waxy cuticle of Kalanchoe daigremontiana leaves. Notably FRS transcripts are expressed at high levels in the abaxial and adaxial epidermal cells of the leaves, but are undetectable in the inner tissue of the leaves.
   enzyme: β-amyrin synthase [Kalanchoe daigremontiana], encoded by GLS; evidence: PMID 20610397. Note: GLS (glutinol synthase) is a member of a multigene family of oxidosqualene cyclases in Kalanchoe daigremontiana. When expressed in yeast, its primary product is glutinol (67%), but it also produces appreciable levels of friedelin (14%), β-amyrin (11%), and taraxerol (8 %). This enzyme is likely to be active in producing the triterpenes found in the waxy cuticle of Kalanchoe daigremontiana leaves. Notably GLS transcripts are expressed at high levels in the abaxial and adaxial epidermal cells of the leaves, but are undetectable in the inner tissue of the leaves.
   enzyme: lupeol synthase [Arabidopsis thaliana], encoded by AT1G78500; evidence: PMID 17263431, 11247608
   enzyme: triterpene synthase [Rhizophora stylosa], encoded by RsM1; evidence: PMID 17803686. Note: A cDNA clone was isolated from Rhizophora stylosa and the cDNA was a oxidosqualene synthase, named RsM1, the cDNA was expressed in yeast and shown to catalyze the formation of three products; germanicol, β-amyrin and lupeol in the ratio of 62:33:4, indicating that this enzyme is a multifunctional triperpene synthase. Phyllogenetic analysis reveal that BgAS and RsM1 have high himology of 78-93% with high similarities to β-amyrin synthases.
   enzyme: triterpene synthase [Rhizophora stylosa], encoded by RsM2; evidence: PMID 17803686. Note: A cDNA clone was isolated from Rhizophora stylosa and the cDNA was a oxidosqualene synthase, named RsM2, the cDNA was expressed in yeast and shown to catalyze the formation of three products; taraxerol, β-amyrin and lupeol in the ratio of 70:17:13, indicating that this enzyme is a multifunctional triperpene synthase. Phyllogenetic analysis reveal that RsM2 was shown to have evolved from lupeol syntahse to β-amyrin synthase.
   enzyme: β-amyrin synthase [Avena strigosa], encoded by AvbAS1; evidence: PMID 11606766. Note: A cDNA clone was isolated from 3 day old seedling roots of wild type diploid oat Avena strigosa accession S75. The cDNA was recombinantly expresed in yeast and shown to express an enzyme that catalyzed the formation of β-amyrin. The gene called AvbAS1 expressed in the roots tips of Avena
   enzyme: β-amyrin synthase [Glycyrrhiza glabra], encoded by bAS1
   enzyme: β-amyrin synthase [Panax ginseng], encoded by OSCPNY1; evidence: PMID 9746369. Note: A cDNA was isolated from Panax ginseng cultured cells. The cDNA was recombinantly expressed in yeast and the molecular weight was determined at 88. kDa. The protein was shown to catalyze the conversion of 2,3-epoxysqualene to β-amyrin
   enzyme: β-amyrin synthase [Arabidopsis thaliana], encoded by LUP1 (AT1G78970); evidence: PMID 10930257. Note: In Arabidopsis thaliana, the gene LUP1 was heterogously expressed in a Saccharomyces cerevisiae yeast mutant unable to cyclize oxidosqualene and therefore lacking background activity [PMID 9883589, 10930257]. This enzyme was shown to allow the formation of a variety of triterpene compounds including lupeol (39%), lupan-3β,20-diol (39%), β-amyrin (8%), germanicol (7%), taraxasterol (4%) and Ψ-taraxasterol (3%).
   enzyme: β-amyrin synthase [Catharanthus roseus], encoded by AS; evidence: PMID 22837051, 18326827, 22652241. Note: Using a EST library generated from a Catharanthus roseus leaf epidermome the cDNA encoding for a putative mixed α/β-amyrin synthase (AS) was identified, recombinant expressed in yeast and functionally characterized. It could be demonstrated in vitro and in vivo experiments where AS was co-expressed with the corresponding 28-monoxygenase in yeast that AS catalyzed the formation of both α-amyrin and β-amyrin from (3S)-2,3-epoxy-2,3-dihydrosqualene in a ratio of 2.5 : 1. This mixed AS allows to operate in two triterpenoid pathways, i.e. ursolate biosynthesis and oleanolate biosynthesis which final products (ursolate, oleanolate) have been shown to accumulate in the epidermis of leaves of Catharanthus. The expression of the AS was highest in leaves and lower in stem and flowers but was not expressed in roots [PMID 22837051, 22652241]. The AS was identified, expressed in yeast and functionally characterized by another group which corroborated the major findings above but designated AS as a more α-amyrin synthase because the ratio they found in their experiments between α-amyrin and β-amyrin was 5 : 1.
   enzyme: β-amyrin synthase [Arabidopsis thaliana], encoded by LUP2 (AT1G78960); evidence: PMID 11247608, 9883589. Note: The cDNA encoding the protein (AtLUP2) that catalyzes the formation of pentacyclic triterpenoids such as α- and β-amyrin and lupeol has been isolated from Arabidopsis thaliana. The protein was recombinant expressed in yeast and its molecular function classified as a β-amyrin synthase. The recombinant protein formed 85% α- and β-amyrin with β-amyrin being the predominant product and 15% lupeol. It has been concluded that AtLUP2 is more involved in the formation of β-amyrin than in other triterpenoids such as lupeol which biosynthesis (lupeol biosynthesis) is catalyzed by AtLUP1.
   enzyme: β-amyrin synthase [Medicago truncatula], encoded by bas1
   enzyme: β-amyrin synthase [Solanum lycopersicum], encoded by TTS2; evidence: PMID 21059824. Note: Tomatoes accumulate δ-amyrin in their fruit cuticular wax. TTS2 is a member of the oxidosqualene cyclase family of enzymes that produces this triterpene as well as several other triterpenes in smaller amounts. When expressed in yeast, it produces 48% δ-amyrin, 13% β-amyrin, 18% α-amyrin, and 3% to 7% each of multiflorenol, taraxasterol, and Ψ-taraxasterol, plus one unidentified triterpene alcohol isomer. Overexpression of TTS2 in tomato similarly supports its role in δ-, β-, and α-amyrin biosynthesis. TTS2 transcripts are expressed in the epidermis of the tomato fruit consistent with its proposed in vivo function.
   enzyme: β-amyrin synthase [Bruguiera gymnorhiza], encoded by BgbAS; evidence: PMID 17803686. Note: A cDNA clone was isolated from Bruguiera gymnorhiza and the cDNA was expressed in yeast. The cDNA encoded an enzyme that showed high homology to known triterpene synthase, the gene was named BgBAS hsowd 93% homology to β-AS of E.tirucalli. This enzyme catalyzed the formation of β-amyrin.
   enzyme: β-amyrin synthase [Solanum lycopersicum], encoded by TTS1; evidence: PMID 21059824. Note: Tomatoes accumulate several triterpenes in their fruit cuticular wax, including β-amyrin. This compound is the only product of oxidosqualene cyclization detetected when the monofunctional triterpene synthase TTS1 is expressed in yeast. Overexpression of this enzyme in tomato also leads to elevated levels of β-amyrin production. TTS1 transcripts are expressed in the epidermis of the tomato fruit consistent with its proposed in vivo function. Although TTS1 may play an important role in depositing β-amyrin into the cuticular wax of tomatoes, this compound can also be synthesized by TTS2 a multifunctional member of the oxidosqualene cyclase family that produces higher levels of δ-amyrin than β-amyrin when overexpressed in yeast and tomato.

Identifier: PWY-7476
Pathway class: Triterpenoid Biosynthesis
Sub-pathways: N-methylanthraniloyl-β-D-glucopyranose biosynthesis; des-methyl avenacin A-1 biosynthesis; avenacin A-2 biosynthesis; avenacin A-1 biosynthesis
Linked pathways: benzoate -> benzoate biosynthesis I (CoA-dependent, β-oxidative); (3S)-2,3-epoxy-2,3-dihydrosqualene -> epoxysqualene biosynthesis
Expected taxonomic range: Avena
References: PMID 16995908, 21876149, 21443624, 7824933, 20835386, 10536024, 15148404, 20040536, 11606766, 17124172, 22687421, 23940321, 18203919, 19684243, 23532069, 23258535

Summary:
Avenacins are triterpene glucosides which act as phytoalexins and allelopathic agents conferring resistance against soil-borne pathogens and influencing the development of close neighbors [PMID 10536024, 16995908]. There are four avenacins known, the ones acylated with N-methylanthranilate (see also N-methylanthraniloyl-β-D-glucopyranose biosynthesis), i.e. avenacin A-1 and avenacin B-1 and the ones acylated with benzoate (see also benzoyl-β-D-glucopyranose biosynthesis), i.e. avenacin A-2 and avenacin B-2, all of them exclusively found only in roots; more specifically in the vacuoles of the root epidermal cells [PMID 18203919]. The occurrence of the phytoalexic avenacins appears to be restricted to the genus Avena which is an expression of a highly specialized defense biochemistry. Avenacin A-1 (see avenacin A-1 biosynthesis) is the most abundant avenacin found in Avena. As a general rule genes in plant biochemical pathways, unlike bacterial biochemical pathways, have been regarded as unlinked. However, the avenacin biosynthesis appears to be carried out by an avenacin biosynthetic gene cluster which implies a high degree of coordination regarding avenacin synthesis, transport and sequestration, all of which must be precisely orchestrated in time and space between different cell organelles and compartments [PMID 21876149, 15148404, 21443624, 20040536]. The first committed step into the avenacin A-1 biosynthesis is the cyclization of (3S)-2,3-epoxy-2,3-dihydrosqualene to form β-amyrin catalyzed by the Avena oxidosqualene cyclase encoded by SAD1 (saponin-deficient = SAD) [PMID 11606766] (see avenacin biosynthesis, initial reactions). The following step(s) of hydroxylation and epoxidation of β-amyrin to yield the intermediate 12,13β-epoxy-16β-hydroxy-β-amyrin via two possible routes is carried out by a cytochrome P450 dependent monooxygenase (CYP51H10) encoded by SAD2 [PMID 17124172, 22687421, 23940321]. The enzymes and the exact position within the avenacin biosynthetic sequence of the glycosylation steps of avenacin A-1 are mostly unknown. However, two genes SAD3 and SAD4 have been identified which are able to glucosylate monodeglucosyl des-acyl avenacin A and add the 1->4 linked β-D-glucose. Mutants deficient in SAD3 and 4 form incompletely glucosylted avenacins (monodeglucosyl avenacin A-1) which causes a phenotype of stunted roots with a decreased number of root hairs. While SAD3 is a member of the avenacin biosynthetic gene cluster SAD4 is unlinked and might have other biochemical functions in Avena [PMID 18203919]. The correct and complete glucosylation of the avenacin skeleton is very important for its biological activity as phytoalexin. It has been shown that incomplete glucosylated avenacins are less toxic, hence less efficient in warding off microbial attacks [PMID 7824933] and fungi which possess the ability to de-glucosylate avenacins are more successful to invade Avena plants. The last step in the direct pathway of avenacin A-1 biosynthesis is the acylation of des-acyl avenacin A with N-methylanthranilate which is provided through the acyl-donor N-methylanthraniloyl-β-D-glucopyranose. Des-acyl avenacin A is the cross point that leads to avenacin A-2 and des-methyl avenacin A-1. The enzyme is a serine carboxypeptidase-like (SCPL) protein (SCPL1) encoded by SAD7, also a member of the avenacin genetic cluster, which catalyzes the final conversion of des-acyl avenacin A to avenacin A-1 [PMID 19684243]. Des-methyl avenacin A-1 (see des-methyl avenacin A-1 biosynthesis) is the avenacin species found in Avena mutants such as sad9 which lack the anthranilate N-methyltransferase, hence have a deficiency in catalyzing N-methylanthranilate and apparently acylate with anthranilate instead [PMID 19684243]. Avenacin A-2 (see avenacin A-2 biosynthesis) is another major form of avenacins found in the roots of the genus Avena. In contrast to the N-methylanthranilate acylated avenacin A-1, the triterpenoid saponin avenacin A-2 is acylated with benzoate. All avenacin species are finalized by the acylation through either N-methylanthraniloyl-β-D-glucopyranose or benzoyl-β-D-glucopyranose serving as acyl-donors. In the pathway of the former (see N-methylanthraniloyl-β-D-glucopyranose biosynthesis) the decisive step is the N-methylation of anthranilate catalyzed by the anthranilate N-methyltransferase (MT1) encoded by SAD9 [PMID 23532069]. The subsequent glucosylation in this pathway as well as the formation of benzoyl-β-D-glucopyranose (see benzoyl-β-D-glucopyranose biosynthesis) is catalyzed by two glucosyltransferases, SAD10 (UGT74H5) and UGT74H6. SAD10 appears to be included in the avenacin biosynthetic gene cluster but UGT74H6, although catalyzing the same reaction, albeit with lower efficiency, may have other or additional biochemical functions in Avena [PMID 23258535]. The formation of the acyl-donors N-methylanthraniloyl-β-D-glucopyranose and benzoyl-β-D-glucopyranose is critical for the biosynthesis of the various avenacins. It has been demonstrated that the C-21 acylation of the avenacin skeleton is pivotal for the biological activity of this antimicrobial agent [PMID 20835386].
